H2BC11 (Homo sapiens): relations recorded in PhosphoSitePlus

H2BC11 has its phosphorylation controlled by AKT1 [PMID 23749302, 23882029, 24522204, 24719451, 25814448, 25884760]; AURKB [PMID 21253578, 22267324, 22617229, 24719451, 25884760, 27251275].